Mocs2 (MGI:MGI:1336894)
GO-CAM causal activity model. Organism: Mus musculus.

Annotated activities:
- Mocs2 has identical protein binding; input Mocs2 [PMID 11591653]